MNXR170983: (phenol)carboxyphthiodiolenone synthase

Reaction: icosanoyl-[(phenol)carboxyphthiodiolenone synthase] (MNXM1091013) + 3 malonyl-CoA (MNXM1106093) + 2 (S)-methylmalonyl-CoA (MNXM1107904) + 5 NADPH (MNXM738702) = C32-carboxyphthiodiolenone-[(phenol)carboxyphthiodiolenone synthase] (MNXM1091014) + 5 CO2 (MNXM13) + 5 NADP(+) (MNXM5) + 5 CoA (MNXM727276) + 2 H2O (WATER)
Not balanced or not checked.
Compounds:
- icosanoyl-[(phenol)carboxyphthiodiolenone synthase] (MNXM1091013; rheaG:14985)
- malonyl-CoA (MNXM1106093; chebi:57384), C24H33N7O19P3S, charge -5, SMILES CC(C)(COP(=O)([O-])OP(=O)([O-])OC[C@H]1O[C@@H](N2C=NC3=C2N=CN=C3N)[C@H](O)[C@@H]1OP(=O)([O-])[O-])[C@@H](O)C(=O)NCCC(=O)NCCSC(=O)CC(=O)[O-]
- (S)-methylmalonyl-CoA (MNXM1107904; chebi:57327), C25H35N7O19P3S, charge -5, SMILES C[C@@H](C(=O)[O-])C(=O)SCCNC(=O)CCNC(=O)[C@H](O)C(C)(C)COP(=O)([O-])OP(=O)([O-])OC[C@H]1O[C@@H](N2C=NC3=C2N=CN=C3N)[C@H](O)[C@@H]1OP(=O)([O-])[O-]
- NADPH (MNXM738702; chebi:57783), C21H26N7O17P3, charge -4, SMILES NC(=O)C1=CN([C@@H]2O[C@H](COP(=O)([O-])OP(=O)([O-])OC[C@H]3O[C@@H](N4C=NC5=C4N=CN=C5N)[C@H](OP(=O)([O-])[O-])[C@@H]3O)[C@@H](O)[C@H]2O)C=CC1
- C32-carboxyphthiodiolenone-[(phenol)carboxyphthiodiolenone synthase] (MNXM1091014; rheaG:14986)
- CO2 (MNXM13; chebi:16526), CO2, charge 0, SMILES O=C=O
- NADP(+) (MNXM5; chebi:58349), C21H25N7O17P3, charge -3, SMILES NC(=O)C1=CC=C[N+]([C@@H]2O[C@H](COP(=O)([O-])OP(=O)([O-])OC[C@H]3O[C@@H](N4C=NC5=C4N=CN=C5N)[C@H](OP(=O)([O-])[O-])[C@@H]3O)[C@@H](O)[C@H]2O)=C1
- CoA (MNXM727276; chebi:57287), C21H32N7O16P3S, charge -4, SMILES CC(C)(COP(=O)([O-])OP(=O)([O-])OC[C@H]1O[C@@H](N2C=NC3=C2N=CN=C3N)[C@H](O)[C@@H]1OP(=O)([O-])[O-])[C@@H](O)C(=O)NCCC(=O)NCCS
- H2O (WATER; mnx:WATER), H2O, charge 0, SMILES [H]O[H]
EC numbers: 2.3.1.292 ((phenol)carboxyphthiodiolenone synthase)

The same reaction in each source database:
- Rhea 57748: icosanoyl-[(phenol)carboxyphthiodiolenone synthase] + 2 (S)-methylmalonyl-CoA + 3 malonyl-CoA + 5 NADPH + 10 H(+) = C32-carboxyphthiodiolenone-[(phenol)carboxyphthiodiolenone synthase] + 5 CO2 + 5 NADP(+) + 5 CoA + 2 H2O
